MNXR159420: 2-lysophosphatidylethanolamine O-acyl transferase (16:0/16:1(9Z))

Reaction: Phosphatidylethanolamine(16:0/16:1(9Z)) + CoA = (9Z)-hexadecenoyl-CoA + 1-hexadecanoyl-sn-glycero-3-phosphoethanolamine
Not balanced or not checked.
Compounds:
- Phosphatidylethanolamine(16:0/16:1(9Z)) (MNXM1093846; biggM:pe1601619Z)
- CoA (MNXM727276; chebi:57287), C21H32N7O16P3S, charge -4, SMILES CC(C)(COP(=O)([O-])OP(=O)([O-])OC[C@H]1O[C@@H](N2C=NC3=C2N=CN=C3N)[C@H](O)[C@@H]1OP(=O)([O-])[O-])[C@@H](O)C(=O)NCCC(=O)NCCS
- (9Z)-hexadecenoyl-CoA (MNXM1364251; chebi:61540), C37H60N7O17P3S, charge -4, SMILES CCCCCC/C=C\CCCCCCCC(=O)SCCNC(=O)CCNC(=O)[C@H](O)C(C)(C)COP(=O)([O-])OP(=O)([O-])OC[C@H]1O[C@@H](N2C=NC3=C2N=CN=C3N)[C@H](O)[C@@H]1OP(=O)([O-])[O-]
- 1-hexadecanoyl-sn-glycero-3-phosphoethanolamine (MNXM32511; chebi:73004), C21H44NO7P, charge 0, SMILES CCCCCCCCCCCCCCCC(=O)OC[C@@H](O)COP(=O)([O-])OCC[NH3+]

The same reaction in each source database:
- BiGG LPEAT_PALM_HDE_sn2_c (2-lysophosphatidylethanolamine O-acyl transferase (16:0/16:1(9Z))): Coenzyme A + Phosphatidylethanolamine(16:0/16:1(9Z)) = Hexadecenoyl-CoA (n-C16:1CoA) + 1-Acyl-sn-glycero-3-phosphoethanolamine (n-C16:0)
